# STK36
Organism: Homo sapiens
Identifier: Q9NRP7
Protein name: Serine/threonine-protein kinase 36

Regulation collected from pathway and interaction resources:
- SUFU (Suppressor of fused homolog) activates STK36 [CancerCellMap, Cui2007, HPRD, Lit-BM-17, NetPath, SPIKE, SignaLink3; PMID 10806483, 25241761, 17145710, 10072378, 23331499]
- CDK9 (Cyclin-dependent kinase 9) acts on STK36 [HPRD, PhosphoPoint; PMID 9557739]
- MAST2 (Microtubule-associated serine/threonine-protein kinase 2) acts on STK36 [HPRD, PhosphoPoint, SPIKE; PMID 12421765]
- MPG (DNA-3-methyladenine glycosylase) inhibits STK36 [SIGNOR; PMID 25278022]
- SMO (Protein smoothened) activates STK36 [SIGNOR, Wang; PMID 17089004]
- E2F4 (Transcription factor E2F4) regulates transcription of STK36 [HTRIdb; PMID 17531812]
- hsa-miR-146b-3p targets the mRNA of STK36 [miRTarBase; PMID 31735554]
- hsa-miR-21 targets the mRNA of STK36 [miRTarBase; PMID 31735554]
- hsa-miR-5571-3p targets the mRNA of STK36 [miRTarBase; PMID 31735554]
- hsa-miR-6503-3p targets the mRNA of STK36 [miRTarBase; PMID 31735554]
- Binding partners, no direction known: RALB [Cui2007, Wang]; UBE2D1 [Cui2007, Wang]; UBE3A [Cui2007, Wang]

Intercellular roles and location: intracellular, receptor, transmembrane
NetPath pathways: Hedgehog
SignaLink pathways: Hedgehog